# BMPR2
Organism: Homo sapiens

Complexes listed under this subunit:
BMPR2 x2 [PDB; PDB:6unp, PDB:3g2f]
INHBB x3, BMPR2 x3 [PDB; PDB:7u5o]
BMPR1A/1B/2: BMPR1B, BMPR1A, BMPR2 [SIGNOR]
BMP10 x2, BMPR2 x2 [PDB; PDB:7ppb, PDB:7ppa]
BMP10 x4, ACVRL1 x4, BMPR2 x4 [PDB; PDB:7ppc]
ACVR1B_BMPR2: ACVR1B, BMPR2 [CellChatDB, Cellinker]
TGFR_BMPR2: TGFBR1, BMPR2 [CellPhoneDB, ICELLNET; PMID 1468485, 12135884]
BMPR1B_BMPR2_ACVR1B: BMPR1B, ACVR1B, BMPR2 [CellPhoneDB, ICELLNET; PMID 23382188]
BMPR1A_BMPR2: BMPR1A, BMPR2 [CellChatDB, CellPhoneDB, Cellinker, ICELLNET, KEGG-MEDICUS; PMID 18436533, 27481709]
ACVL1_BMPR2: ACVRL1, BMPR2 [CellChatDB, CellPhoneDB, Cellinker, ICELLNET, KEGG-MEDICUS; PMID 17878607, 22710174, 27481709]
BMPR1B_BMPR2: BMPR1B, BMPR2 [CellChatDB, CellPhoneDB, Cellinker, ICELLNET, KEGG-MEDICUS; PMID 17878607, 18436533, 27481709]